Regulon: YtlI regulon
Organism: Bacillus subtilis subsp. subtilis str. 168
Source: RegPrecise 3
Regulator type: Transcription factor
Regulation mode: activator
Size: 13 genes in 2 operons
Method: comparative genomics reconstruction; positions are relative to the first gene's start codon
Biological process: L-cystine transporter
Regulator family: LysR
Regulator locus tag: BSU29400
Regulog: YtlI - Bacillales

Regulated operons:
Operon ytlI
  Sites: ATCAAAAAAAgTAAA at -61 (score 1.6); TTCAGTAATTTTAAT at -39 (score 3.4)
  ytlI (BSU29400): Transcriptional regulator YtlI, LysR family
Operon ytmI-tcyJ-tcyK-tcyL-tcyM-tcyN-ytmO-ytnI-ytnJ-rbfK-ytnL-ytnM
  Sites: ATTAAAATTACTGAA at -129 (score 4.5); TTTACTTTTTTTGAT at -107 (score 5.8)
  ytmI (BSU29390): Putative N-acetyltransferase
  tcyJ (BSU29380): L-cystine ABC transporter binding lipoprotein
  tcyK (BSU29370): L-cystine ABC transporter binding lipoprotein
  tcyL (BSU29360): L-cystine ABC transporter (permease)
  tcyM (BSU29350): L-cystine ABC transporter (permease)
  tcyN (BSU29340): L-cystine ABC transporter (ATP-binding protein)
  ytmO (BSU29330): Putative monooxygenase
  ytnI (BSU29320): Putative redoxin
  ytnJ (BSU29310): Putative monooxygenase
  rbfK (BSU29300): RNA-binding riboflavin kinase
  ytnL (BSU29290): Putative aminohydrolase
  ytnM (BSU29280): Hypothetical membrane protein
